D-glucosamine PTS system EIICBA component
KEGG ortholog K02765
Symbol: gamP
EC: 2.7.1.-

[Reactions catalysed]
  Protein N(pi)-phospho-L-histidine + D-Glucosamine <=> Protein histidine + D-Glucosamine 6-phosphate (R02631)

[Pathways]
  Amino sugar and nucleotide sugar metabolism (map00520)
  Phosphotransferase system (PTS) (map02060)

[Functional classification]
  KEGG Orthology (KO) > Brite Hierarchies > Protein families: signaling and cellular processes > Transporters
  Transporters > Phosphotransferase system (PTS) > Enzyme II > D-Glucosamine-specific II component

[Genes in model organisms]
  Bacillus subtilis subsp. subtilis 168: nagP

[Cross-references]
  COG: COG1263 COG1264 COG2190
  GO: 0008982
  TC: 4.A.1.1.6

[References]
  Reizer J et al. Novel phosphotransferase system genes revealed by genome analysis - the complete complement of PTS proteins encoded within the genome of Bacillus subtilis. Microbiology 145 ( Pt 12):3419-3429 (1999) doi:10.1099/00221287-145-12-3419
  Plumbridge J. Regulation of the Utilization of Amino Sugars by Escherichia coli and Bacillus subtilis: Same Genes, Different Control. J Mol Microbiol Biotechnol 25:154-67 (2015) doi:10.1159/000369583
